MGG_08499 (Manganese lipoxygenase, G4NAP4), Magnaporthe oryzae 70-15

Lipid metabolism enzyme curated in SwissLipids (SLP:000001658). Curated reactions: 9.

1. 1 (9Z,12Z)-octadecadienoate + 1 O2 => 1 (13R)-hydroperoxy-(9Z,11E)-octadecadienoate (RHEA:51241)
2. 1 (9Z,12Z)-octadecadienoate + 1 O2 => 1 (11S)-hydroperoxy-(9Z,12Z)-octadecadienoate (RHEA:18994)
3. (9Z,12Z)-octadecadienoate + O2 => (9S)-hydroperoxy-(10E,12Z)-octadecadienoate (RHEA:30292)
4. 1 (11S)-hydroperoxy-(9Z,12Z)-octadecadienoate => 1 (9S)-hydroperoxy-(10E,12Z)-octadecadienoate (RHEA:51277)
5. 1 (11S)-hydroperoxy-(9Z,12Z)-octadecadienoate => 1 (13R)-hydroperoxy-(9Z,11E)-octadecadienoate (RHEA:51305)
6. 1 O2 + 1 (9Z,12Z,15Z)-octadecatrienoate => 1 (13R)-hydroperoxy-(9Z,11E,15Z)-octadecatrienoate (RHEA:51245)
7. 1 O2 + 1 (9Z,12Z,15Z)-octadecatrienoate => 1 (9S)-hydroperoxy-(10E,12Z,15Z)-octadecatrienoate (RHEA:51249)
8. 1 O2 + 1 (9Z,12Z,15Z)-octadecatrienoate => 1 (11R)-hydroperoxy-(9Z,12Z,15Z)-octadecatrienoate (RHEA:51253)
9. 1 (9S)-hydroperoxy-(10E,12Z,15Z)-octadecatrienoate + 1 O2 => 1 (9S,16S)-dihydroperoxy-(10E,12Z,14E)-octadecatrienoate (RHEA:51257)